Perillic acid (cpd08721) in ModelSEED biochemistry

formula C10H13O2, charge -1, mass 165.0; SMILES C=C(C)C1CC=C(C(=O)[O-])CC1; InChIKey CDSMSBUVCWHORP-UHFFFAOYSA-M

Synonyms: 4-(1-methylethenyl)-1-cyclohexene-1-carboxylate; 4-(1-methylethenyl)-1-cyclohexene-1-carboxylic acid; 4-(prop-1-en-2-yl)cyclohex-1-ene-1-carboxylate; 4-isopropenylcyclohex-1-enecarboxylate; 4-isopropenylcyclohex-1-enecarboxylic acid; CPD-12443; perillate; perillyl carboxylate

KEGG C11924; MetaCyc CPD-12443; ChEBI 62641; BiGG peracd

Formed in:
- H2O + NAD + Perillaldehyde => NADH + 2 H+ + Perillic acid (rxn04234, EC 1.2.1.3)
- NAD + O2 + 2 H+ + Perillaldehyde => H2O + NADH + Perillic acid (rxn21846)
- 6-hydroxy-perillate => H2O + Perillic acid (rxn21847)
- H2O + NADP + 4-isopropylcyclohexenecarbaldehyde <=> NADPH + 4 H+ + Perillic acid (rxn36428, EC 1.2.1.5)
- H2O + NAD + 4-isopropylcyclohexenecarbaldehyde <=> NADH + 4 H+ + Perillic acid (rxn36429, EC 1.2.1.5)
- H2O + NADP + (R)-(+)-Citronellal => NADPH + 6 H+ + Perillic acid (rxn36430, EC 1.2.1.5)
- H2O + NAD + (R)-(+)-Citronellal => NADH + 6 H+ + Perillic acid (rxn36431, EC 1.2.1.5)
- H2O + NADP + (S)-(-)-Citronellal => NADPH + 6 H+ + Perillic acid (rxn36432, EC 1.2.1.5)
- H2O + NAD + (S)-(-)-Citronellal => NADH + 6 H+ + Perillic acid (rxn36433, EC 1.2.1.5)
- H2O + NADP + Decanal => NADPH + 8 H+ + Perillic acid (rxn36434, EC 1.2.1.5)
- H2O + NAD + Decanal => NADH + 8 H+ + Perillic acid (rxn36435, EC 1.2.1.5)
- H2O + NADP + Geranial => NADPH + 4 H+ + Perillic acid (rxn36436, EC 1.2.1.5)
- H2O + NAD + Geranial => NADH + 4 H+ + Perillic acid (rxn36437, EC 1.2.1.5)
- H2O + NADP + Perillaldehyde => NADPH + 2 H+ + Perillic acid (rxn54921)
Consumed in:
- ATP + CoA + Perillic acid <=> ADP + Phosphate + Perillyl-CoA (rxn04235, EC 6.2.1.-)
- ATP + CoA + Perillic acid <=> PPi + AMP + Perillyl-CoA (rxn04236, EC 6.2.1.-)
- ATP + 2 CoA + H+ + 2 Perillic acid <=> H2O + ADP + Phosphate + 2 Perillyl-CoA (rxn31508)
- ATP + 2 CoA + H+ + 2 Perillic acid <=> H2O + PPi + AMP + 2 Perillyl-CoA (rxn31509)